Ligand: Pcdha7
Organism: Mus musculus
Protein name: Protocadherin alpha-7

Receptors in cell-cell communication lists:
- Pcdha7 (Protocadherin alpha-7): listed by CellChatDB v2, ConnectomeDB2025; PCDH signalling; cell-cell contact; PMID 35253643, 32694982
- Pcdhgb1: listed by NicheNet v1; predicted